Caption: Different approaches to CRISPR/Cas9 screening based on Cas9 variation. In CRISPR/Cas9 KO screens, a single guide RNA targets the Cas9 endonuclease protein to a specific locus in the coding sequence of a gene leading to a double strand break in the DNA. This activates the cellular DNA damage response; primarily, the imprecise non-homologous end-joining pathway that introduces INDELs resulting in gene knockout. For CRISPR activation (CRISPRa) and CRISPR interference (CRISPRi) screens, fusion of either a transcriptional activator or repressor domain to a catalytically inactive Cas9 subunit results in overexpression or inhibition of gene expression, respectively. Created with biorender.com.
Paper: Discovering antiviral restriction factors and pathways using genetic screens. Chloe E. Jones, et al. J Gen Virol. 2021;102(5):001603. PMC8295917, F2
Pathway figure: Discovering antiviral restriction factors and pathways using genetic screens
